Caption: The established metabolic pathways are represented by solid line arrows, while the speculated metabolic pathways are represented by dotted line arrows. Genes predicted by transcriptome, metabolite profile, and WGCAN analysis are shown in the yellow background, and those identified by this method are shown in the blue background.
Paper: Effective prediction of biosynthetic pathway genes involved in bioactive polyphyllins in Paris polyphylla. Xin Hua, et al. Commun Biol. 2022;5:50. PMC8758714, F1
Pathway figure: Possible biosynthetic pathways of polyphyllin in P. polyphylla var. yunnanensis
